Text mining of the figure suggests these Homo sapiens genes: HGF, PLAU, CD44, PC, CAT, RHOV, CDC42

Caption: MetaCore pathway analysis of the co-expression gene network of oxysterol-binding protein-like 3 (OSBPL3) in pancreatic cancer patients. Downstream pathway analyses revealed that “Cytoskeleton remodeling_Regulation of actin cytoskeleton organization by the kinase effectors of Rho GTPases” might play an important role in pancreatic cancer development.
Paper: Potential Prognostic Biomarkers of OSBPL Family Genes in Patients with Pancreatic Ductal Adenocarcinoma. Cheng-Wei Chou, et al. Biomedicines. 2021 Nov;9(11):1601. PMC8615799, F9
Pathway figure: Prognostic Biomarkers of OSBPL Family Genes in Patients with Pancreatic Ductal Adenocarcinoma
